UMP biosynthesis via de novo pathway in Salmonella paratyphi A (strain ATCC 9150 / SARB42)

Class: Pyrimidine metabolism

Sub-pathway: (S)-dihydroorotate from bicarbonate
Step 2 of 3: Aspartate carbamoyltransferase catalytic subunit, gene pyrB (SPA4261), UniProt Q5PJB2, EC 2.1.3.2
  carbamoyl phosphate + L-aspartate = N-carbamoyl-L-aspartate + phosphate + H(+) [RHEA:20013]
  Function: Catalyzes the condensation of carbamoyl phosphate and aspartate to form carbamoyl aspartate and inorganic phosphate, the committed step in the de novo pyrimidine nucleotide biosynthesis pathway.
  Evidence for the pathway: by sequence model
Step 3 of 3: Dihydroorotase, gene pyrC (SPA1688), UniProt Q5PGW5, EC 3.5.2.3
  (S)-dihydroorotate + H2O = N-carbamoyl-L-aspartate + H(+) [RHEA:24296]
  Cofactors: Zn(2+)
  Function: Catalyzes the reversible cyclization of carbamoyl aspartate to dihydroorotate.
  Evidence for the pathway: by sequence model

Sub-pathway: orotate from (S)-dihydroorotate (quinone route)
Step 1 of 1: Dihydroorotate dehydrogenase (quinone), gene pyrD (SPA1792), UniProt Q5PGE0, EC 1.3.5.2
  (S)-dihydroorotate + a quinone = orotate + a quinol [RHEA:30187]
  Cofactors: FMN
  Location: Cell membrane; Peripheral membrane protein
  Evidence for the pathway: by sequence model

Sub-pathway: UMP from orotate
Step 1 of 2: Orotate phosphoribosyltransferase, gene pyrE (SPA3585), UniProt Q5PC26, EC 2.4.2.10
  orotidine 5'-phosphate + diphosphate = orotate + 5-phospho-alpha-D-ribose 1-diphosphate [RHEA:10380]
  Cofactors: Mg(2+)
  Evidence for the pathway: by sequence model
Step 2 of 2: Orotidine 5'-phosphate decarboxylase, gene pyrF (SPA1169), UniProt Q5PD06, EC 4.1.1.23
  orotidine 5'-phosphate + H(+) = UMP + CO2 [RHEA:11596]
  Evidence for the pathway: by sequence model
